Ligand: CP-339818
Type: synthetic organic

Targets:
1. Kv1.4 [Kcna4] (channel blocker; pIC50 6.5; mouse; PMID 8967992)
2. Kv1.7 [Kcna7] (channel blocker; pIC50 5.0; mouse; PMID 9488722)